CD47
Organism: Homo sapiens
Protein name: Leukocyte surface antigen CD47

Ligands in cell-cell communication lists:
1. THBS1 (Thrombospondin-1): listed by Baccin 2019 (via LIANA), CellChatDB (via LIANA), CellChatDB v2, CellTalkDB, Cellinker (via LIANA), ConnectomeDB2025, EMBRACE (via LIANA), HPMR (via LIANA), LIANA consensus, LRdb, NicheNet v1, NicheNet v2, OmniPath ligrecextra, Ramilowski 2015, Raredon 2019, connectomeDB2020, iTALK; THBS signalling; ecm-receptor; KEGG: hsa04512; secreted ligand; literature supported; stimulation; Matrix glycoproteins; PMID 11980922, 9169439, 8550562, 10397731, 19004835, 15842360
2. THBS2 (Thrombospondin-2): listed by Baccin 2019 (via LIANA), CellChatDB (via LIANA), CellChatDB v2, CellTalkDB, Cellinker (via LIANA), EMBRACE (via LIANA), LIANA consensus, LRdb, NicheNet v1, NicheNet v2, OmniPath ligrecextra, Ramilowski 2015, Raredon 2019, connectomeDB2020, iTALK; THBS signalling; ecm-receptor; KEGG: hsa04512; secreted ligand; literature supported; stimulation; Matrix glycoproteins; PMID 8550562
3. COL4A3 (Collagen alpha-3(IV) chain): listed by Baccin 2019 (via LIANA), CellTalkDB, Cellinker (via LIANA), ConnectomeDB2025, EMBRACE (via LIANA), LIANA consensus, LRdb, NicheNet v2, OmniPath ligrecextra, Ramilowski 2015, connectomeDB2020, iTALK; secreted ligand; inferred from the human pair; literature supported; PMID 10493512
4. COL4A4 (Collagen alpha-4(IV) chain): listed by CellTalkDB, EMBRACE (via LIANA), LIANA consensus, LRdb, NicheNet v2, OmniPath ligrecextra, Ramilowski 2015, iTALK; putative; PMID 32196115
5. COMP (Cartilage oligomeric matrix protein): listed by CellChatDB (via LIANA), CellChatDB v2, ConnectomeDB2025, LIANA consensus, NicheNet v1, NicheNet v2, OmniPath ligrecextra, connectomeDB2020; THBS signalling; ecm-receptor; KEGG: hsa04512; secreted ligand; stimulation; PMID 20033473
6. COL4A1 (Collagen alpha-1(IV) chain): listed by CellTalkDB, EMBRACE (via LIANA), LIANA consensus, LRdb, OmniPath ligrecextra, Ramilowski 2015, iTALK; putative; PMID 32196115
7. COL4A5 (Collagen alpha-5(IV) chain): listed by CellTalkDB, LIANA consensus, LRdb, NicheNet v2, OmniPath ligrecextra, Ramilowski 2015, iTALK; putative; PMID 32196115
8. COL4A6 (Collagen alpha-6(IV) chain): listed by CellTalkDB, LIANA consensus, LRdb, NicheNet v2, OmniPath ligrecextra, Ramilowski 2015, iTALK; putative; PMID 32196115
9. SIRPG (Signal-regulatory protein gamma): listed by CellChatDB v2, CellPhoneDB (via LIANA), ConnectomeDB2025, LIANA consensus, NicheNet v2, OmniPath ligrecextra, connectomeDB2020; SIRP signalling; cell-cell contact; plasma membrane ligand; PMID 15294972
10. VTN (Vitronectin): listed by CellTalkDB, EMBRACE (via LIANA), LIANA consensus, LRdb, OmniPath ligrecextra, Ramilowski 2015, iTALK; putative; PMID 32196115
11. SIRPA (Tyrosine-protein phosphatase non-receptor type substrate 1): listed by Baccin 2019 (via LIANA), ConnectomeDB2025, LIANA consensus, NicheNet v2, connectomeDB2020; plasma membrane ligand; inferred from the human pair; PMID 23602662, 10572074
12. THBS4 (Thrombospondin-4): listed by CellChatDB (via LIANA), CellChatDB v2, LIANA consensus, NicheNet v2, OmniPath ligrecextra; THBS signalling; ecm-receptor; KEGG: hsa04512; stimulation
13. LGALS9 (Galectin-9): listed by CellPhoneDB (via LIANA), CellTalkDB, LIANA consensus, NicheNet v2; PMID 32103204
14. SIRPB2 (Signal-regulatory protein beta-2): listed by ConnectomeDB2025, LIANA consensus, NicheNet v2, connectomeDB2020; secreted ligand; PMID 15383453
15. THBS3 (Thrombospondin-3): listed by CellChatDB (via LIANA), CellChatDB v2, OmniPath ligrecextra; THBS signalling; ecm-receptor; KEGG: hsa04512; stimulation
16. CLSTN1 (Calsyntenin-1): listed by NicheNet v1; predicted
17. ITGB1 (Integrin beta-1): listed by NicheNet v1; predicted
18. SIGLEC1 (Sialoadhesin): listed by NicheNet v2